Predicted activation of HGF signaling after both APAP300 and PHX
Comparison of Liver Regeneration after Partial Hepatectomy and Acetaminophen-induced Acute Liver Failure: A Global Picture Based on Transcriptome Analysis. Bharat Bhushan, et al. Food Chem Toxicol. ;139:111186-111186. PMC7687355, F3

Ingenuity Pathway Analysis (IPA) of microarray data showing predicted activation of HGF signaling at 48 hr (vs 0 hr) after (A) APAP 300 and (B) PHX, based on downstream gene expression profile. Positive z-score (absolute z-score > 2 considered as significant) represents predicted activation of upstream regulator based on expression profile of downstream genes. p-values signifies extent of overlap between set of downstream target genes of a upstream regulator in dataset compared to all known downstream target genes of that upstream regulator in the reference genome. (red shapes: upregulated genes; green shapes: downregulated genes with intensity of color reflecting extent of upregulation or downregulation; orange center shape: predicted activation)

Possible Homo sapiens genes, matched automatically to the figure's text: ADGRF5, GMNN, HMMR, TRIP13, HGF, ID1, EGR1, NR0B2, ACKR3
